# type IV secretion system protein VirB1
KEGG ortholog K03194
Symbol: virB1

[Pathways]
* Bacterial secretion system (map03070)

[Functional classification]
* KEGG Orthology (KO) > Brite Hierarchies > Protein families: signaling and cellular processes > Secretion system
* Secretion system > Type IV secretion system > Conjugal DNA-protein transfer (VirB/D) protein

[References]
* Sieira R et al. A homologue of an operon required for DNA transfer in Agrobacterium is required in Brucella abortus for virulence and intracellular multiplication. J Bacteriol 182:4849-55 (2000) doi:10.1128/jb.182.17.4849-4855.2000
